Pathway: (R)-mevalonate biosynthesis
Organism: Saccharolobus islandicus (strain M.16.27) (Sulfolobus islandicus)

Class: Metabolic intermediate biosynthesis

Sub-pathway: (R)-mevalonate from acetyl-CoA
Step 2 of 3: Hydroxymethylglutaryl-CoA synthase, gene M1627_1703, UniProt C3N6F6, EC 2.3.3.10
  acetoacetyl-CoA + acetyl-CoA + H2O => (3S)-3-hydroxy-3-methylglutaryl-CoA + CoA + H(+) [RHEA:10188]
  Evidence for the pathway: by sequence model
